Organism: Bacillus licheniformis DSM 13
Source: RegPrecise 3
Regulator type: Transcription factor
Regulation mode: activator
Size: 3 genes in 2 operons
Method: comparative genomics reconstruction; positions are relative to the first gene's start codon

Regulated operons:
Operon maeN
  Site: TTAATTTAATT-(9)-TTATTTTAATT at -98 (score 9.4)
  maeN (BLi03342): Malate Na(+) symporter
Operon ywkA-ywkB
  Site: AACTTAATTAA-(10)-AAATTAACTAA at -242 (score -0.8)
  ywkA (BLi03953): NAD-dependent malate dehydrogenase (EC 1.1.1.38)
  ywkB (BLi03952): Malate permease

Regulon: MalR regulon
Biological process: Malate utilization
Effector: MalK, sensor histidine kinase (malate)
Regulator family: CitB
Regulator locus tag: BLi03335
Regulog: MalR - Bacillales
